Type: synthetic organic, approved drug

Targets:
- Kv11.1 [KCNH2] (channel blocker, inhibition; pIC50 7.4; human; PMID 19222165)
-  (pIC50 9.1; plasmodium falciparum d6; [3H]-hypoxanthine incorporation; PMID 22363211)
-  (pIC50 9.7; plasmodium falciparum 7g8; [3H]-hypoxanthine incorporation; PMID 22363211)
-  (pIC50 9.7; plasmodium falciparum k1; [3H]-hypoxanthine incorporation; PMID 22363211)
-  (pIC50 9.5; plasmodium falciparum v1/s; [3H]-hypoxanthine incorporation; PMID 22363211)
-  (pIC50 9.1; plasmodium falciparum nf54; [3H]-hypoxanthine incorporation; PMID 22363211)
-  (pIC50 9.5; plasmodium falciparum w2; [3H]-hypoxanthine incorporation; PMID 22363211)
-  (pIC50 9.0; plasmodium falciparum tm90c2a; [3H]-hypoxanthine incorporation; PMID 22363211)

Ligand: halofantrine